MNXR206969: reaction in the MetaNetX namespace

Reaction: troglitazone [side 1] = troglitazone [side 2]
Mass and charge balanced. Transport between compartments.
Compounds:
- troglitazone (MNXM1107521; chebi:9753), C24H27NO5S, charge 0, SMILES CC1=C(O)C(C)=C2CCC(C)(COC3=CC=C(CC4SC(=O)NC4=O)C=C3)OC2=C1C

The same reaction in each source database:
- VMH TGZte: Troglitazone [cytosol] => Troglitazone [extracellular]
- VMH TGZtepp: Troglitazone [cytosol] => Troglitazone [periplasm]
- VMH TGZtex: Troglitazone [extracellular] => Troglitazone [periplasm]
